MNXR102328: 1-alkyl 2-acteylglycerol 3-phosphocholine (cho) exchange

Reaction: 1-alkyl 2-acteylglycerol 3-phosphocholine [side 1] = 1-alkyl 2-acteylglycerol 3-phosphocholine [side 2]
Mass and charge balanced. Transport between compartments.
Compounds:
- 1-alkyl 2-acteylglycerol 3-phosphocholine (MNXM162883; biggM:paf_cho)

The same reaction in each source database:
- BiGG EX_paf_cho_e (1-alkyl 2-acteylglycerol 3-phosphocholine (cho) exchange): 1-alkyl 2-acteylglycerol 3-phosphocholine [model boundary] = 1-alkyl 2-acteylglycerol 3-phosphocholine [extracellular]
- BiGG PAFt_cho (1-alkyl 2-acteylglycerol 3-phosphocholine transport): 1-alkyl 2-acteylglycerol 3-phosphocholine [cytosol] = 1-alkyl 2-acteylglycerol 3-phosphocholine [extracellular]
